Timm23: innate immunity interactions
Curated in InnateDB. Organism: Mus musculus.

Complex of 291 interactors (physical association; G3bp1 rna, Mug1 rna, Sepsecs rna, Kif24 rna, Rtn3 rna, Tmem210 rna, Bpifb5 rna, Bcas1 rna, Mamld1 rna, 4933411K16Rik rna, Mfge8 rna, Tead3 rna, Cope rna, P4htm rna, Dnttip1 rna, Rab11fip2 rna, Dnajc10 rna, Src rna, Fbxo28 rna, Fstl4 rna, Mrpl15 rna, Zc3h10 rna, Mob3b rna, Mt4 rna, Bdkrb1 rna, Hmox1 rna, 6030452D12Rik rna, Ubr3 rna, Ikbke rna, Ctnna1 rna, Dcaf7 rna, Kndc1 rna, Camk1g rna, Dcaf5 rna, Hira rna, Ranbp2 rna, Kpnb1 rna, Mink1 rna, BC025446 rna, 1700019G17Rik rna, Ddx17 rna, Taar9 rna, Pgf rna, Mapk8ip2 rna, Rps2 rna, Slc25a4 rna, Chid1 rna, Slc25a1 rna, Pycrl rna, Tmprss3 rna, Gm6460 rna, Draxin rna, Tnxb rna, Fus rna, Rangap1 rna, Stk17b rna, Gtpbp6 rna, Fgfr4 rna, Miox rna, 2310061C15Rik rna, Tnrc6c rna, Nlrc5 rna, Epn1 rna, Dlst rna, Neu1 rna, Asb13 rna, Rere rna, Luc7l2 rna, Srsf1 rna, Ccnc rna, Ebf4 rna, Chd4 rna, Mknk2 rna, Hadh rna, Scarf2 rna, 2310036O22Rik rna, Acsf2 rna, Cxcr4 rna, Ddi2 rna, Mtch2 rna, Zfp692 rna, Ifngr2 rna, March6 rna, Rundc3a rna, Snhg3 rna, Kpna2 rna, Sox15 rna, BC005537 rna, Hdac10 rna, Pcsk7 rna, Npm3 rna, Pfkl rna, Gabarap rna, Serpina10 rna, Ddx51 rna, Sdk2 rna, Csnk1g2 rna, Pi4ka rna, Rnf115 rna, Sumo3 rna, Gnpat rna, Masp2 rna, Tbrg4 rna, Vamp2 rna, Sdf2l1 rna, Alg9 rna, Cth rna, Parvg rna, Tssk5 rna, Sh3rf1 rna, Zranb2 rna, Sec24c rna, Recql5 rna, Psmd6 rna, Parl rna, Rsl24d1 rna, Rnf5 rna, Mdn1 rna, Rab4b rna, Rexo1 rna, Thumpd3 rna, Atp13a2 rna, Pou2af1 rna, Timm23 rna, Chd3 rna, Tmbim6 rna, Ifrd2 rna, Srsf5 rna, Gnas rna, Smg5 rna, Hnrnpab rna, Mal rna, Pex19 rna, Srpr rna, Rnf4 rna, Olfr1163 rna, Traf2 rna, Bap1 rna, Aspa rna, Shisa5 rna, Acaca rna, Ddx50 rna, Olfr684 rna, Rbx1 rna, Coq6 rna, Dtnb rna, Eif4g1 rna, Morc2a rna, Opn5 rna, Anapc2 rna, Lrrc33 rna, Rabggtb rna, Pdia6 rna, Tcf3 rna, Glt8d1 rna, Wdr61 rna, Inhbb rna, Adnp2 rna, Ilf3 rna, Ubp1 rna, Ranbp3 rna, R3hdm1 rna, Mcm7 rna, Xrn2 rna, Hiat1 rna, Mcm4 rna, Pa2g4 rna, P2rx4 rna, Dand5 rna, Slc29a1 rna, Elovl1 rna, Ccna2 rna, Rbm38 rna, Dtymk rna, Appbp2 rna, ORF61 rna, Mef2d rna, Mkrn1 rna, Tkt rna, Ddx49 rna, Dgkz rna, Amy1 rna, Nat10 rna, Ankzf1 rna, Cabin1 rna, Ptp4a2 rna, Lactb2 rna, Pml rna, Imp3 rna, Polr2d rna, Bst2 rna, Emd rna, 2010204K13Rik rna, D4Wsu53e rna, Lrrc71 rna, Rcl1 rna, Arhgap23 rna, Ahcy rna, Bhlhe40 rna, Cyb5r1 rna, Bag3 rna, Ivns1abp rna, Lphn1 rna, Ak2 rna, Spcs3 rna, Tug1 rna, Nedd8 rna, B4galt1 rna, Pitpnm2 rna, 2410001C21Rik rna, Actc1 rna, Rasal1 rna, Rnf123 rna, TDPOZ1 rna, 1300001I01Rik rna, Xrcc6bp1 rna, Rer1 rna, Cyb5b rna, Pcnp rna, Stmn1 rna, Nup62 rna, Gna11 rna, Ncapd2 rna, Dpp7 rna, Vipas39 rna, Arfgap1 rna, Cd72 rna, Mll2 rna, Klhdc2 rna, Mll3 rna, Rmnd1 rna, 2810008D09Rik rna, Wdr77 rna, Slc35c2 rna, Tlk2 rna, Pdcd6 rna, Irf3 rna, Rgl2 rna, Rrnad1 rna, Clk1 rna, BC005624 rna, Zcchc17 rna, Fermt3 rna, Dync1li1 rna, Ing4 rna, Ace rna, Mettl22 rna, Tef rna, Dnaja3 rna, Pafah1b3 rna, Pdcd11 rna, Atp2a1 rna, Sall1 rna, Ctsa rna, Atg4d rna, Rbm6 rna, Slc25a12 rna, Psmb7 rna, Dctn2 rna, Ino80 rna, Chtop rna, Fbxl3 rna, Bmi1 rna, Csnk1d rna, Arl1 rna, Clcn4-2 rna, Tuba3a rna, Oxct1 rna, Trim25 rna, Tbc1d23 rna, Pnp rna, Mbtd1 rna, Trim11 rna, Akt3 rna, Kif1c rna, Prpsap1 rna, Smap2 rna, Larp1 rna, Olfr456 rna, Supt4h1 rna, Spata2 rna, Uhrf1bp1l rna, Sae1 rna). rna immunoprecipitation, B cell, spleen, PMID 23553835
Eed interacts with Timm23 (physical association). coimmunoprecipitation, stem cell, embryo, PMID 24457600; affinity chromatography technology, PMID 24457600